Fatty Acid Metabolic Signaling Pathway Alternation Predict Prognosis of Immune Checkpoint Inhibitors in Glioblastoma
Fatty Acid Metabolic Signaling Pathway Alternation Predict Prognosis of Immune Checkpoint Inhibitors in Glioblastoma. Rongrong Liu, et al. Front Immunol. 2022;13:819515. PMC8894256, F1

An overview of this study.
